# Arginine--tRNA ligase, cytoplasmic (gene RARS, UniProt P54136, HMDBP00591, locus 5q35.1); also called ArgRS, Arginine--tRNA ligase, Arginyl-tRNA synthetase

Organism: Homo sapiens
Type: enzyme
EC: 6.1.1.19
Location: Cytoplasm
General function: Involved in nucleotide binding
Specific function: Forms part of a macromolecular complex that catalyzes the attachment of specific amino acids to cognate tRNAs during protein synthesis. Modulates the secretion of AIMP1 and may be involved in generation of the inflammatory cytokine EMAP2 from AIMP1.
Domains: Arg_tRNA_synt_N (PF03485), DALR_1 (PF05746), tRNA-synt_1d (PF00750)

## Reactions
Adenosine triphosphate + L-Arginine + tRNA(Arg) = Adenosine monophosphate + Pyrophosphate + L-Arginyl-tRNA(Arg) (experimental data; R03646)

## Associated metabolites
Adenosine monophosphate; Pyrophosphate; L-Arginine; Adenosine triphosphate; Phosphate

## Pathways
Aminoacyl-tRNA biosynthesis (map00970)

## Gene Ontology
Biological process: arginyl-tRNA aminoacylation
Cellular component: cytosol; mitochondrion; nucleus; aminoacyl-tRNA synthetase multienzyme complex
Component: cell part; intracellular part; cytoplasm
Function: binding; nucleotide binding; catalytic activity; nucleoside binding; purine nucleoside binding; adenyl nucleotide binding; adenyl ribonucleotide binding; atp binding; ligase activity; ligase activity, forming carbon-oxygen bonds; ligase activity, forming aminoacyl-trna and related compounds; aminoacyl-trna ligase activity; arginine-trna ligase activity
Molecular function: ATP binding; arginine binding; tRNA binding; arginine-tRNA ligase activity
Process: metabolic process; biosynthetic process; macromolecule metabolic process; cellular macromolecule metabolic process; rna metabolic process; ncrna metabolic process; trna metabolic process; trna aminoacylation; trna aminoacylation for protein translation; macromolecule biosynthetic process; cellular macromolecule biosynthetic process; translation; arginyl-trna aminoacylation

## References
PMID 14702039, PMID 15489334, PMID 19608861, PMID 19413330, PMID 12665801, PMID 7590355, PMID 10358004, PMID 16055448, PMID 16430231, PMID 17443684